(+)-delta-cadinol biosynthetic gene cluster (FunBGCs FBGC00641)

Organism: Coniophora puteana RWD-64-598 SS2
Core enzymes: TC (Class1)

Genes, in cluster order
- Copu9 (CONPUDRAFT_118913; EIW83595.1): terpene synthase Copu9

References: PMID 35440053, doi:10.1186/s12934-022-01791-8